Pathway: malonyl-CoA biosynthesis
Organism: Physcomitrium patens (Spreading-leaved earth moss) (Physcomitrella patens)

Class: Lipid metabolism

Sub-pathway: malonyl-CoA from acetyl-CoA
Step 1 of 1: Acetyl-coenzyme A carboxylase carboxyl transferase subunit beta, chloroplastic, gene accD, UniProt Q00761, EC 2.1.3.15
  N(6)-carboxybiotinyl-L-lysyl-[protein] + acetyl-CoA = N(6)-biotinyl-L-lysyl-[protein] + malonyl-CoA [RHEA:54728]
  Cofactors: Zn(2+)
  Location: Plastid, chloroplast stroma
  Function: Component of the acetyl coenzyme A carboxylase (ACC) complex. Biotin carboxylase (BC) catalyzes the carboxylation of biotin on its carrier protein (BCCP) and then the CO(2) group is transferred by the transcarboxylase to acetyl-CoA to form malonyl-CoA.
  Evidence for the pathway: by sequence model
